Operon: adrA
Species: Escherichia coli K-12 MG1655
Database: RegulonDB 14.5
Location: 403703-404818, forward strand
Promoter sequences: the transcription start is the capital letter

Genes in order:
1. dgcC (b0385): diguanylate cyclase DgcC

Transcription units:
- dgcC, from promoter adrAp (sigma38), start -16 from dgcC, sequence tacgaaaatggctcacccgaaatatcatacttctgcctttagctccgtctctataatttgGgaaaattgtttctgaatgtt; activated by CsgD. Weak evidence, PMID 14523117.
